Organism: Escherichia coli K-12 MG1655
EC: 3.6.1.54
Location: Cytoplasm
General function: Involved in hydrolase activity
Specific function: Catalyzes the hydrolysis of the pyrophosphate bond of UDP-2,3-diacylglucosamine to yield 2,3-diacylglucosamine 1- phosphate (lipid X) and UMP

Pathways:
Lipopolysaccharide biosynthesis (PW000831); lipopolysaccharide biosynthesis II (PW001905); lipopolysaccharide biosynthesis III (PW002059)

Metabolites:
2,3-bis((3R)-3-hydroxymyristoyl)-beta-D-glucosaminyl 1-phosphate; 2,3-Bis(3-hydroxytetradecanoyl)-beta-D-glucosaminyl 1-phosphate; 2,3-bis[(3R)-3-hydroxymyristoyl]-α-D-glucosaminyl 1-phosphate; Hydrogen ion; UDP-2,3-Bis(3-hydroxytetradecanoyl)glucosamine; UDP-2-N,3-O-bis[(3R)-3-hydroxytetradecanoyl]-α-D-glucosamine; Uridine 5'-monophosphate; Water

Gene Ontology:
Component: cell part; cytoplasm; intracellular part
Function: catalytic activity; hydrolase activity; hydrolase activity, acting on acid anhydrides; hydrolase activity, acting on acid anhydrides, in phosphorus-containing anhydrides; pyrophosphatase activity
Process: lipid A biosynthetic process; metabolic process; organophosphate metabolic process; phospholipid biosynthetic process; phospholipid metabolic process

References:
PMID 12000771, PMID 12000770, PMID 9278503, PMID 7567469, PMID 16738553, PMID 2644189

Protein: UDP-2,3-diacylglucosamine hydrolase (lpxH, b0524, UniProt P43341)